Organism: Actinobacillus pleuropneumoniae serotype 5b (strain L20)

Sub-pathway: D-glyceraldehyde 3-phosphate and glycerone phosphate from D-glucose
Step 2 of 4: Glucose-6-phosphate isomerase, gene pgi (APL_1137), UniProt A3N1E1, EC 5.3.1.9
  alpha-D-glucose 6-phosphate = beta-D-fructose 6-phosphate [RHEA:11816]
  Location: Cytoplasm
  Function: Catalyzes the reversible isomerization of glucose-6-phosphate to fructose-6-phosphate.
  Evidence for the pathway: by sequence model
Step 3 of 4: ATP-dependent 6-phosphofructokinase, gene pfkA (APL_1124), UniProt A3N1C8, EC 2.7.1.11
  beta-D-fructose 6-phosphate + ATP = beta-D-fructose 1,6-bisphosphate + ADP + H(+) [RHEA:16109]
  Cofactors: Mg(2+)
  Regulation: Allosterically activated by ADP and other diphosphonucleosides, and allosterically inhibited by phosphoenolpyruvate.
  Location: Cytoplasm
  Function: Catalyzes the phosphorylation of D-fructose 6-phosphate to fructose 1,6-bisphosphate by ATP, the first committing step of glycolysis.
  Evidence for the pathway: by sequence model

Sub-pathway: D-glyceraldehyde 3-phosphate from glycerone phosphate
Step 1 of 1: Triosephosphate isomerase, gene tpiA (APL_1925), UniProt A3N3L9, EC 5.3.1.1
  D-glyceraldehyde 3-phosphate = dihydroxyacetone phosphate [RHEA:18585]
  Location: Cytoplasm
  Function: Involved in the gluconeogenesis. Catalyzes stereospecifically the conversion of dihydroxyacetone phosphate (DHAP) to D-glyceraldehyde-3-phosphate (G3P).
  Evidence for the pathway: by sequence model

Sub-pathway: pyruvate from D-glyceraldehyde 3-phosphate
Step 2 of 5: Phosphoglycerate kinase, gene pgk (APL_1251), UniProt A3N1Q1, EC 2.7.2.3
  (2R)-3-phosphoglycerate + ATP = (2R)-3-phospho-glyceroyl phosphate + ADP [RHEA:14801]
  Location: Cytoplasm
  Evidence for the pathway: by sequence model
Step 3 of 5: 2,3-bisphosphoglycerate-dependent phosphoglycerate mutase, gene gpmA (APL_0832), UniProt A3N0J2, EC 5.4.2.11
  (2R)-2-phosphoglycerate = (2R)-3-phosphoglycerate [RHEA:15901]
  Evidence for the pathway: by sequence model
Step 4 of 5: Enolase, gene eno (APL_1113), UniProt A3N1B9, EC 4.2.1.11
  (2R)-2-phosphoglycerate = phosphoenolpyruvate + H2O [RHEA:10164]
  Cofactors: Mg(2+)
  Location: Cytoplasm. Secreted. Cell surface
  Evidence for the pathway: by sequence model

Pathway: glycolysis (carbohydrate degradation) in Actinobacillus pleuropneumoniae serotype 5b (strain L20).
